# Cisapride (USP/INN)
KEGG drug D00274

Properties
  Formula: C23H29ClFN3O4
  Exact mass: 465.1831
  Mol weight: 465.94

Efficacy
  Prokinetic, Serotonin receptor agonist

Targets
  HTR4
  HTR3A
  HTR2A

Pathways of the targets
  Calcium signaling pathway (hsa04020)
  Neuroactive ligand-receptor interaction (hsa04080)
  Serotonergic synapse (hsa04726)

Metabolism
  Enzyme: CYP3A

Class
  Gastrointestinal agent
  DG01763  Propulsive
  Metabolizing enzyme substrate
  DG01633  CYP3A/CYP3A4 substrate

Classification
  Anatomical Therapeutic Chemical (ATC) classification > A ALIMENTARY TRACT AND METABOLISM > A03 DRUGS FOR FUNCTIONAL GASTROINTESTINAL DISORDERS > A03F PROPULSIVES > A03FA Propulsives > A03FA02 Cisapride
  Drug groups > Gastrointestinal agent > DG01763  Propulsive > DG00056  Cisapride
  Drug groups > Metabolizing enzyme substrate > DG01633  CYP3A/CYP3A4 substrate > DG00056  Cisapride
  Target-based classification of drugs > G Protein-coupled receptors > Rhodopsin family > Serotonin > HTR2A
  Target-based classification of drugs > G Protein-coupled receptors > Rhodopsin family > Serotonin > HTR4
  Target-based classification of drugs > Ion channels > Ligand-gated ion channels > Serotonin > HTR3A
  Drug metabolizing enzymes and transporters [br08309.html] > Drug metabolizing enzymes

Comment
  Same as: C06910
  ATC code: A03FA02
  Chemical structure group: DG00056

Cross-references
  CAS: 81098-60-4
  PubChem: 7847340
  LigandBox: D00274
  NIKKAJI: J299.805J
